Organism: Polynucleobacter necessarius subsp. necessarius (strain STIR1)

Sub-pathway: 5-aminolevulinate from L-glutamyl-tRNA(Glu)
Step 2 of 2: Glutamate-1-semialdehyde 2,1-aminomutase, gene hemL (Pnec_0261), UniProt B1XT79, EC 5.4.3.8
  (S)-4-amino-5-oxopentanoate = 5-aminolevulinate [RHEA:14265]
  Cofactors: pyridoxal 5'-phosphate
  Location: Cytoplasm
  Evidence for the pathway: by sequence model

Pathway: protoporphyrin-IX biosynthesis (porphyrin-containing compound metabolism) in Polynucleobacter necessarius subsp. necessarius (strain STIR1).
